Reaction: adenosine 3',5'-bisphosphate (MNXM1103458) + indol-3-ylacetothiohydroxamate-O-sulfonate (MNXM1372489) = 3'-phosphoadenylyl sulfate (MNXM1104555) + (Z)-indolylmethyl desulfoglucosinolate (MNXM737560)
Not balanced or not checked.
Compounds:
- adenosine 3',5'-bisphosphate (MNXM1103458; chebi:58343), C10H11N5O10P2, charge -4, SMILES NC1=NC=NC2=C1N=CN2[C@@H]1O[C@H](COP(=O)([O-])[O-])[C@@H](OP(=O)([O-])[O-])[C@H]1O
- indol-3-ylacetothiohydroxamate-O-sulfonate (MNXM1372489; seedM:cpd24359), C10H8N2O4S2, charge -2, SMILES O=S(=O)([O-])O[N-]C(=S)CC1=CNC2=CC=CC=C12
- 3'-phosphoadenylyl sulfate (MNXM1104555; chebi:58339), C10H11N5O13P2S, charge -4, SMILES NC1=NC=NC2=C1N=CN2[C@@H]1O[C@H](COP(=O)([O-])OS(=O)(=O)[O-])[C@@H](OP(=O)([O-])[O-])[C@H]1O
- (Z)-indolylmethyl desulfoglucosinolate (MNXM737560; chebi:136527), C16H20N2O6S, charge 0, SMILES OC[C@H]1O[C@@H](S/C(CC2=CNC3=CC=CC=C23)=N\O)[C@H](O)[C@@H](O)[C@@H]1O

The same reaction in each source database:
- ModelSEED: 3-phosphoadenylylsulfate + Indolylmethyl-desulfoglucosinolate = Adenosine 3-5-bisphosphate + indol-3-ylacetothiohydroxamate-O-sulfonate

Names: RXN-1443; rxn1089_c
EC numbers: 2.8.2.-
Source identifiers: ModelSEED rxn32348
MetaNetX MNXR180146
